MSH2: innate immunity interactions
Curated in InnateDB. Organism: Homo sapiens.

- CDK2 physically associates with MSH2 (physical association). coimmunoprecipitation, embryonic stem cell line, PMID 21319273